Pentose phosphate pathway in Brucella suis biovar 1 (strain 1330)

Class: Carbohydrate degradation

Sub-pathway: D-ribose 5-phosphate from D-ribulose 5-phosphate (non-oxidative stage)
Step 1 of 1: Ribose-5-phosphate isomerase A, gene rpiA (BR1010), UniProt Q8G0S7, EC 5.3.1.6
  aldehydo-D-ribose 5-phosphate = D-ribulose 5-phosphate [RHEA:14657]
  Function: Catalyzes the reversible conversion of ribose-5-phosphate to ribulose 5-phosphate.
  Evidence for the pathway: by sequence model

Sub-pathway: D-glyceraldehyde 3-phosphate and beta-D-fructose 6-phosphate from D-ribose 5-phosphate and D-xylulose 5-phosphate (non-oxidative stage)
Step 2 of 3: Transaldolase, gene tal (BR1805), UniProt Q8FYQ9, EC 2.2.1.2
  D-sedoheptulose 7-phosphate + D-glyceraldehyde 3-phosphate = D-erythrose 4-phosphate + beta-D-fructose 6-phosphate [RHEA:17053]
  Location: Cytoplasm
  Evidence for the pathway: by sequence model
